Hierarchy: Enzymes (part 26 of 31)
KEGG BRITE hierarchy ko01000

[4. Lyases]
      K18127 kdgA; 2-dehydro-3-deoxy-D-gluconate aldolase [EC:4.1.2.51]
    4.1.2.52 4-hydroxy-2-oxoheptanedioate aldolase
      K02510 hpaI, hpcH; 4-hydroxy-2-oxoheptanedioate aldolase [EC:4.1.2.52]
    4.1.2.53 2-keto-3-deoxy-L-rhamnonate aldolase
      K12660 rhmA; 2-dehydro-3-deoxy-L-rhamnonate aldolase [EC:4.1.2.53]
      K18339 LRA4; 2-keto-3-deoxy-L-rhamnonate aldolase [EC:4.1.2.53]
    4.1.2.54 L-threo-3-deoxy-hexylosonate aldolase
      K18103 GAAC, LGA1; L-threo-3-deoxy-hexylosonate aldolase [EC:4.1.2.54]
    4.1.2.55 2-dehydro-3-deoxy-phosphogluconate/2-dehydro-3-deoxy-6-phosphogalactonate aldolase
      K11395 kdpgA; 2-dehydro-3-deoxy-phosphogluconate/2-dehydro-3-deoxy-6-phosphogalactonate aldolase [EC:4.1.2.55]
      K28887 kdgA; 2-dehydro-3-deoxy-phosphogluconate/2-dehydro-3-deoxy-6-phosphogalactonate aldolase [EC:4.1.2.55 4.1.2.14]
    4.1.2.56 2-amino-4,5-dihydroxy-6-oxo-7-(phosphooxy)heptanoate synthase
      K18287 griI; 2-amino-4,5-dihydroxy-6-oxo-7-(phosphooxy)heptanoate synthase [EC:4.1.2.56]
    4.1.2.57 sulfofructosephosphate aldolase
      K01671 yihT; sulfofructosephosphate aldolase [EC:4.1.2.57]
    4.1.2.58 2-dehydro-3,6-dideoxy-6-sulfogluconate aldolase
      K28634 E4.1.2.58; 2-dehydro-3,6-dideoxy-6-sulfogluconate aldolase [EC:4.1.2.58]
    4.1.2.59 dihydroneopterin phosphate aldolase
      K22102 E4.1.2.59; dihydroneopterin phosphate aldolase [EC:4.1.2.59]
    4.1.2.60 dihydroneopterin triphosphate aldolase
      K22101 PTPS; dihydroneopterin triphosphate aldolase (PTPS-III) / 6-pyruvoyltetrahydropterin synthase [EC:4.1.2.60 4.2.3.12]
    4.1.2.61 feruloyl-CoA hydratase/lyase
      K18383 ferB; feruloyl-CoA hydratase/lyase [EC:4.1.2.61]
    4.1.2.62 5-deoxyribulose 1-phosphate aldolase
      K24269 ald2; 5-deoxyribulose 1-phosphate aldolase [EC:4.1.2.62]
    4.1.2.63 2-hydroxyacyl-CoA lyase
      K12261 HACL1; 2-hydroxyacyl-CoA lyase [EC:4.1.2.63]
    4.1.2.64 2-dehydro-3-deoxy-L-fuconate aldolase
      K26911 fucH; 2-dehydro-3-deoxy-L-fuconate aldolase [EC:4.1.2.64]
    4.1.2.65 ferulate hydratase/lyase
      K27598 VAN; vanillin synthease [EC:4.1.2.65]
    4.1.2.66 4-coumarate hydratase/lyase
    4.1.2.67 2-dehydro-3,6-dideoxy-6-sulfo-D-galactonate aldolase
      K28733 sfcE; 2-dehydro-3,6-dideoxy-6-sulfo-D-galactonate aldolase [EC:4.1.2.67]
    4.1.2.68 steroid 17,20-aldolase
  4.1.3 Oxo-acid-lyases
    4.1.3.1 isocitrate lyase
      K01637 ICL, aceA; isocitrate/methylisocitrate lyase [EC:4.1.3.1 4.1.3.30]
    4.1.3.3 N-acetylneuraminate lyase
      K01639 E4.1.3.3, nanA, NPL; N-acetylneuraminate lyase [EC:4.1.3.3]
    4.1.3.4 hydroxymethylglutaryl-CoA lyase
      K01640 HMGCL, hmgL; hydroxymethylglutaryl-CoA lyase [EC:4.1.3.4]
    4.1.3.6 citrate (pro-3S)-lyase
    4.1.3.13 oxalomalate lyase
    4.1.3.14 L-erythro-3-hydroxyaspartate aldolase
    4.1.3.16 4-hydroxy-2-oxoglutarate aldolase
      K18123 HOGA1; 4-hydroxy-2-oxoglutarate aldolase [EC:4.1.3.16]
    4.1.3.17 4-hydroxy-4-methyl-2-oxoglutarate aldolase
      K10218 ligK, galC; 4-hydroxy-4-methyl-2-oxoglutarate aldolase [EC:4.1.3.17]
    4.1.3.22 citramalate lyase
    4.1.3.24 malyl-CoA lyase
      K08691 mcl; malyl-CoA/(S)-citramalyl-CoA lyase [EC:4.1.3.24 4.1.3.25]
      K19281 mcl; beta-methylmalyl-CoA/(S)-malyl-CoA lyase [EC:4.1.3.24]
      K19282 aceB; bifunctional (S)-malyl-CoA lyase/thioesterase [EC:4.1.3.24 3.1.2.30]
    4.1.3.25 (S)-citramalyl-CoA lyase
      K08691 mcl; malyl-CoA/(S)-citramalyl-CoA lyase [EC:4.1.3.24 4.1.3.25]
      K11390 CLYBL; (S)-citramalyl-CoA lyase [EC:4.1.3.25]
      K18292 E4.1.3.25; (S)-citramalyl-CoA lyase [EC:4.1.3.25]
    4.1.3.26 3-hydroxy-3-isohexenylglutaryl-CoA lyase
    4.1.3.27 anthranilate synthase
      K01656 TRP3; anthranilate synthase / indole-3-glycerol phosphate synthase [EC:4.1.3.27 4.1.1.48]
      K01657 trpE; anthranilate synthase component I [EC:4.1.3.27]
      K01658 trpG; anthranilate synthase component II [EC:4.1.3.27]
      K13497 trpGD; anthranilate synthase/phosphoribosyltransferase [EC:4.1.3.27 2.4.2.18]
      K13501 TRP1; anthranilate synthase / indole-3-glycerol phosphate synthase / phosphoribosylanthranilate isomerase [EC:4.1.3.27 4.1.1.48 5.3.1.24]
      K13503 trpEG; anthranilate synthase [EC:4.1.3.27]
    4.1.3.30 methylisocitrate lyase
      K01637 ICL, aceA; isocitrate/methylisocitrate lyase [EC:4.1.3.1 4.1.3.30]
      K03417 prpB; methylisocitrate lyase [EC:4.1.3.30]
    4.1.3.32 2,3-dimethylmalate lyase
      K20454 dml; 2,3-dimethylmalate lyase [EC:4.1.3.32]
    4.1.3.34 citryl-CoA lyase
      K01644 citE; citrate lyase subunit beta / citryl-CoA lyase [EC:4.1.3.34]
      K15234 ccl; citryl-CoA lyase [EC:4.1.3.34]
    4.1.3.35 (1-hydroxycyclohexan-1-yl)acetyl-CoA lyase
    4.1.3.36 1,4-dihydroxy-2-naphthoyl-CoA synthase
      K01661 menB; naphthoate synthase [EC:4.1.3.36]
    4.1.3.38 aminodeoxychorismate lyase
      K02619 pabC; 4-amino-4-deoxychorismate lyase [EC:4.1.3.38]
      K03342 pabBC; para-aminobenzoate synthetase / 4-amino-4-deoxychorismate lyase [EC:2.6.1.85 4.1.3.38]
      K18482 ADCL; 4-amino-4-deoxychorismate lyase [EC:4.1.3.38]
    4.1.3.39 4-hydroxy-2-oxovalerate aldolase
      K01666 mhpE; 4-hydroxy 2-oxovalerate aldolase [EC:4.1.3.39]
      K18365 bphI, xylK, nahM, tesG; 4-hydroxy-2-oxovalerate/4-hydroxy-2-oxohexanoate aldolase [EC:4.1.3.39 4.1.3.43]
    4.1.3.40 chorismate lyase
      K03181 ubiC; chorismate lyase [EC:4.1.3.40]
      K18240 xanB2; chorismate lyase / 3-hydroxybenzoate synthase [EC:4.1.3.40 4.1.3.45]
    4.1.3.41 3-hydroxy-D-aspartate aldolase
      K18425 dhaa, bhcC; 3-hydroxy-D-aspartate aldolase [EC:4.1.3.41]
    4.1.3.42 (4S)-4-hydroxy-2-oxoglutarate aldolase
      K01625 eda; 2-dehydro-3-deoxyphosphogluconate aldolase / (4S)-4-hydroxy-2-oxoglutarate aldolase [EC:4.1.2.14 4.1.3.42]
    4.1.3.43 4-hydroxy-2-oxohexanoate aldolase
      K18365 bphI, xylK, nahM, tesG; 4-hydroxy-2-oxovalerate/4-hydroxy-2-oxohexanoate aldolase [EC:4.1.3.39 4.1.3.43]
    4.1.3.44 tRNA 4-demethylwyosine synthase (AdoMet-dependent)
      K15449 TYW1; tRNA wybutosine-synthesizing protein 1 [EC:4.1.3.44]
    4.1.3.45 3-hydroxybenzoate synthase
      K18240 xanB2; chorismate lyase / 3-hydroxybenzoate synthase [EC:4.1.3.40 4.1.3.45]
    4.1.3.46 (R)-citramalyl-CoA lyase
      K18314 E4.1.3.46, ccl; (R)-citramalyl-CoA lyase [EC:4.1.3.46]
  4.1.99 Other carbon-carbon lyases
    4.1.99.1 tryptophanase
      K01667 tnaA; tryptophanase [EC:4.1.99.1]
    4.1.99.2 tyrosine phenol-lyase
      K01668 E4.1.99.2; tyrosine phenol-lyase [EC:4.1.99.2]
    4.1.99.3 deoxyribodipyrimidine photo-lyase
      K01669 phr, PHR1; deoxyribodipyrimidine photo-lyase [EC:4.1.99.3]
    4.1.99.5 aldehyde oxygenase (deformylating)
      K14331 K14331; fatty aldehyde decarbonylase [EC:4.1.99.5]
      K15404 K15404, CER1; aldehyde decarbonylase [EC:4.1.99.5]
    4.1.99.11 benzylsuccinate synthase
      K07540 bssA; benzylsuccinate synthase alpha subunit [EC:4.1.99.11]
      K29040 bssB; benzylsuccinate synthase beta subunit [EC:4.1.99.11]
      K29041 bssC; benzylsuccinate synthase gamma subunit [EC:4.1.99.11]
    4.1.99.12 3,4-dihydroxy-2-butanone-4-phosphate synthase
      K02858 ribB, RIB3; 3,4-dihydroxy 2-butanone 4-phosphate synthase [EC:4.1.99.12]
      K14652 ribBA; 3,4-dihydroxy 2-butanone 4-phosphate synthase / GTP cyclohydrolase II [EC:4.1.99.12 3.5.4.25]
    4.1.99.13 (6-4)DNA photolyase
      K06876 phrB; (6-4)DNA photolyase [EC:4.1.99.13]
    4.1.99.14 spore photoproduct lyase
      K03716 splB; spore photoproduct lyase [EC:4.1.99.14]
    4.1.99.16 geosmin synthase
      K10187 cyc2; germacradienol/geosmin synthase [EC:4.2.3.22 4.2.3.75 4.1.99.16]
    4.1.99.17 phosphomethylpyrimidine synthase
      K03147 thiC; phosphomethylpyrimidine synthase [EC:4.1.99.17]
    4.1.99.19 2-iminoacetate synthase
      K03150 thiH; 2-iminoacetate synthase [EC:4.1.99.19]
    4.1.99.20 3-amino-4-hydroxybenzoate synthase
      K17835 griH; 3-amino-4-hydroxybenzoic acid synthase [EC:4.1.99.20]
    4.1.99.22 GTP 3',8-cyclase
      K03639 moaA, CNX2; GTP 3',8-cyclase [EC:4.1.99.22]
      K20967 MOCS1; GTP 3',8-cyclase / cyclic pyranopterin monophosphate synthase [EC:4.1.99.22 4.6.1.17]
    4.1.99.23 5-hydroxybenzimidazole synthase
      K22465 bzaA_B; 5-hydroxybenzimidazole synthase [EC:4.1.99.23]
      K22466 bzaF; 5-hydroxybenzimidazole synthase [EC:4.1.99.23]
    4.1.99.24 L-tyrosine isonitrile synthase
      K22952 pvcA; L-tyrosine isonitrile synthase [EC:4.1.99.24]
    4.1.99.25 L-tryptophan isonitrile synthase
      K22953 ambI1; L-tryptophan isonitrile synthase [EC:4.1.99.25]
    4.1.99.26 3-amino-5-[(4-hydroxyphenyl)methyl]-4,4-dimethylpyrrolidin-2-one synthase
      K24696 mftC; [mycofactocin precursor peptide]-tyrosine decarboxylase / 3-amino-5-[(4-hydroxyphenyl)methyl]-4,4-dimethylpyrrolidin-2-one synthase [EC:1.3.98.7 4.1.99.26]
    4.1.99.27 cyclopenase
      K26348 ASQI; cyckopenase [EC:4.1.99.27]
    4.1.99.28 3'-dehydrocarminate deglycosidase
      K26912 carB; 3'-dehydrocarminate deglycosidase [EC:4.1.99.28]
    4.1.99.29 5,8-dihydroxy-2-naphthoate synthase
      K11785 mqnD; 5,8-dihydroxy-2-naphthoate synthase [EC:4.1.99.29]
4.2 Carbon-oxygen lyases
  4.2.1 Hydro-lyases
    4.2.1.1 carbonic anhydrase
      K01672 CA; carbonic anhydrase [EC:4.2.1.1]
      K01673 cynT, can; carbonic anhydrase [EC:4.2.1.1]
      K01674 cah; carbonic anhydrase [EC:4.2.1.1]
      K01743 cam; carbonic anhydrase [EC:4.2.1.1]
      K18245 CA2; carbonic anhydrase 2 [EC:4.2.1.1]
      K18246 CA4; carbonic anhydrase 4 [EC:4.2.1.1]
      K28955 csoS3; carbonic anhydrase [EC:4.2.1.1]
      K28956 E4.2.1.1; carbonic anhydrase [EC:4.2.1.1]
    4.2.1.2 fumarate hydratase
      K01675 fumD; fumarate hydratase D [EC:4.2.1.2]
      K01676 E4.2.1.2A, fumA, fumB; fumarate hydratase, class I [EC:4.2.1.2]
      K01677 E4.2.1.2AA, fumA; fumarate hydratase subunit alpha [EC:4.2.1.2]
      K01678 E4.2.1.2AB, fumB; fumarate hydratase subunit beta [EC:4.2.1.2]
      K01679 E4.2.1.2B, fumC, FH; fumarate hydratase, class II [EC:4.2.1.2]
      K01774 fumE; fumarate hydratase E [EC:4.2.1.2]
    4.2.1.3 aconitate hydratase
      K01681 ACO; aconitate hydratase [EC:4.2.1.3]
      K01682 acnB; aconitate hydratase 2 / 2-methylisocitrate dehydratase [EC:4.2.1.3 4.2.1.99]
      K27802 acnA; aconitate hydratase A / 2-methylisocitrate dehydratase [EC:4.2.1.3 4.2.1.99]
    4.2.1.5 arabinonate dehydratase
      K01683 araD; D-arabinonate dehydratase [EC:4.2.1.5]
      K26399 K26399; arabinonate dehydratase [EC:4.2.1.5]
    4.2.1.6 galactonate dehydratase
      K01684 dgoD; galactonate dehydratase [EC:4.2.1.6]
    4.2.1.7 altronate dehydratase
      K01685 uxaA; altronate hydrolase [EC:4.2.1.7]
      K16849 uxaA1; altronate dehydratase small subunit [EC:4.2.1.7]
      K16850 uxaA2; altronate dehydratase large subunit [EC:4.2.1.7]
    4.2.1.8 mannonate dehydratase
      K01686 uxuA; mannonate dehydratase [EC:4.2.1.8]
      K08323 rspA, manD; mannonate dehydratase [EC:4.2.1.8]
    4.2.1.9 dihydroxy-acid dehydratase
      K01687 ilvD; dihydroxy-acid dehydratase [EC:4.2.1.9]
    4.2.1.10 3-dehydroquinate dehydratase
      K03785 aroD; 3-dehydroquinate dehydratase I [EC:4.2.1.10]
      K03786 aroQ, qutE; 3-dehydroquinate dehydratase II [EC:4.2.1.10]
      K13830 ARO1; pentafunctional AROM polypeptide [EC:4.2.3.4 4.2.1.10 1.1.1.25 2.7.1.71 2.5.1.19]
      K13832 aroDE, DHQ-SDH; 3-dehydroquinate dehydratase / shikimate dehydrogenase [EC:4.2.1.10 1.1.1.25]
    4.2.1.11 phosphopyruvate hydratase
      K01689 ENO1_2_3, eno; enolase 1/2/3 [EC:4.2.1.11]
      K27394 ENO4; enolase 4 [EC:4.2.1.11]
    4.2.1.12 phosphogluconate dehydratase
      K01690 edd; phosphogluconate dehydratase [EC:4.2.1.12]
    4.2.1.17 enoyl-CoA hydratase
      K01692 paaF, echA; enoyl-CoA hydratase [EC:4.2.1.17]
      K01782 fadJ; 3-hydroxyacyl-CoA dehydrogenase / enoyl-CoA hydratase / 3-hydroxybutyryl-CoA epimerase [EC:1.1.1.35 4.2.1.17 5.1.2.3]
      K01825 fadB; 3-hydroxyacyl-CoA dehydrogenase / enoyl-CoA hydratase / 3-hydroxybutyryl-CoA epimerase / enoyl-CoA isomerase [EC:1.1.1.35 4.2.1.17 5.1.2.3 5.3.3.8]
      K07511 ECHS1; enoyl-CoA hydratase [EC:4.2.1.17]
      K07514 EHHADH; enoyl-CoA hydratase / 3-hydroxyacyl-CoA dehydrogenase / 3,2-trans-enoyl-CoA isomerase [EC:4.2.1.17 1.1.1.35 5.3.3.8]
      K07515 HADHA; enoyl-CoA hydratase / long-chain 3-hydroxyacyl-CoA dehydrogenase [EC:4.2.1.17 1.1.1.211]
      K10527 MFP2; enoyl-CoA hydratase/3-hydroxyacyl-CoA dehydrogenase [EC:4.2.1.17 1.1.1.35 1.1.1.211]
      K13767 fadB; enoyl-CoA hydratase [EC:4.2.1.17]
      K15016 K15016; enoyl-CoA hydratase / 3-hydroxyacyl-CoA dehydrogenase [EC:4.2.1.17 1.1.1.35]
    4.2.1.18 methylglutaconyl-CoA hydratase
      K05607 AUH; methylglutaconyl-CoA hydratase [EC:4.2.1.18]
      K13766 liuC; methylglutaconyl-CoA hydratase [EC:4.2.1.18]
    4.2.1.19 imidazoleglycerol-phosphate dehydratase
      K01089 hisB; imidazoleglycerol-phosphate dehydratase / histidinol-phosphatase [EC:4.2.1.19 3.1.3.15]
      K01693 hisB; imidazoleglycerol-phosphate dehydratase [EC:4.2.1.19]
    4.2.1.20 tryptophan synthase
      K01694 TRP; tryptophan synthase [EC:4.2.1.20]
      K01695 trpA; tryptophan synthase alpha chain [EC:4.2.1.20]
      K01696 trpB; tryptophan synthase beta chain [EC:4.2.1.20]
      K06001 trpB; tryptophan synthase beta chain [EC:4.2.1.20]
    4.2.1.22 cystathionine beta-synthase
      K01697 CBS; cystathionine beta-synthase [EC:4.2.1.22]
      K10150 cysO; cysteine synthase / O-phosphoserine sulfhydrylase / cystathionine beta-synthase [EC:2.5.1.47 2.5.1.65 4.2.1.22]
    4.2.1.24 porphobilinogen synthase
      K01698 hemB, ALAD; porphobilinogen synthase [EC:4.2.1.24]
    4.2.1.25 L-arabinonate dehydratase
      K13875 araC; L-arabonate dehydrase [EC:4.2.1.25]
    4.2.1.27 acetylenecarboxylate hydratase
    4.2.1.28 propanediol dehydratase
      K01699 pduC; propanediol dehydratase large subunit [EC:4.2.1.28]
      K13919 pduD; propanediol dehydratase medium subunit [EC:4.2.1.28]
      K13920 pduE; propanediol dehydratase small subunit [EC:4.2.1.28]
    4.2.1.30 glycerol dehydratase
      K06120 dhaB; glycerol dehydratase large subunit [EC:4.2.1.30]
      K06121 dhbC; glycerol dehydratase medium subunit [EC:4.2.1.30]
      K06122 dhbE; glycerol dehydratase small subunit [EC:4.2.1.30]
    4.2.1.31 maleate hydratase
    4.2.1.32 L(+)-tartrate dehydratase
      K03779 ttdA; L(+)-tartrate dehydratase alpha subunit [EC:4.2.1.32]
      K03780 ttdB; L(+)-tartrate dehydratase beta subunit [EC:4.2.1.32]
    4.2.1.33 3-isopropylmalate dehydratase
      K01702 LEU1; 3-isopropylmalate dehydratase [EC:4.2.1.33]
      K01703 leuC, IPMI-L; 3-isopropylmalate/(R)-2-methylmalate dehydratase large subunit [EC:4.2.1.33 4.2.1.35]
      K01704 leuD, IPMI-S; 3-isopropylmalate/(R)-2-methylmalate dehydratase small subunit [EC:4.2.1.33 4.2.1.35]
      K21359 MAM-IS, IPMI2; 3-isopropylmalate/methylthioalkylmalate dehydratase small subunit [EC:4.2.1.33 4.2.1.170]
    4.2.1.34 (S)-2-methylmalate dehydratase
    4.2.1.35 (R)-2-methylmalate dehydratase
      K01703 leuC, IPMI-L; 3-isopropylmalate/(R)-2-methylmalate dehydratase large subunit [EC:4.2.1.33 4.2.1.35]
      K01704 leuD, IPMI-S; 3-isopropylmalate/(R)-2-methylmalate dehydratase small subunit [EC:4.2.1.33 4.2.1.35]
    4.2.1.36 homoaconitate hydratase
      K01705 LYS4; homoaconitate hydratase [EC:4.2.1.36]
    4.2.1.39 gluconate dehydratase
    4.2.1.40 glucarate dehydratase
      K01706 gudD; glucarate dehydratase [EC:4.2.1.40]
    4.2.1.41 5-dehydro-4-deoxyglucarate dehydratase
      K01707 kdgD; 5-dehydro-4-deoxyglucarate dehydratase [EC:4.2.1.41]
    4.2.1.42 galactarate dehydratase
      K01708 garD; galactarate dehydratase [EC:4.2.1.42]
      K20023 talrD-galrD; L-talarate/galactarate dehydratase [EC:4.2.1.156 4.2.1.42]
    4.2.1.43 2-dehydro-3-deoxy-L-arabinonate dehydratase
      K13876 araD; 2-keto-3-deoxy-L-arabinonate dehydratase [EC:4.2.1.43]
    4.2.1.44 myo-inosose-2 dehydratase
      K03335 iolE; inosose dehydratase [EC:4.2.1.44]
    4.2.1.45 CDP-glucose 4,6-dehydratase
      K01709 rfbG; CDP-glucose 4,6-dehydratase [EC:4.2.1.45]
    4.2.1.46 dTDP-glucose 4,6-dehydratase
      K01710 rfbB, rmlB, rffG; dTDP-glucose 4,6-dehydratase [EC:4.2.1.46]
    4.2.1.47 GDP-mannose 4,6-dehydratase
      K01711 gmd, GMDS; GDPmannose 4,6-dehydratase [EC:4.2.1.47]
    4.2.1.48 D-glutamate cyclase
      K22210 DGLUCY; D-glutamate cyclase [EC:4.2.1.48]
    4.2.1.49 urocanate hydratase
      K01712 hutU, UROC1; urocanate hydratase [EC:4.2.1.49]
    4.2.1.50 pyrazolylalanine synthase
    4.2.1.51 prephenate dehydratase
      K01713 pheC; cyclohexadienyl dehydratase [EC:4.2.1.51 4.2.1.91]
      K04518 pheA2; prephenate dehydratase [EC:4.2.1.51]
      K05359 ADT, PDT; arogenate/prephenate dehydratase [EC:4.2.1.91 4.2.1.51]
      K14170 pheA; chorismate mutase / prephenate dehydratase [EC:5.4.99.5 4.2.1.51]
    4.2.1.53 oleate hydratase
      K10254 ohyA, sph; oleate hydratase [EC:4.2.1.53]
    4.2.1.54 lactoyl-CoA dehydratase
      K20626 lcdA; lactoyl-CoA dehydratase subunit alpha [EC:4.2.1.54]
      K20627 lcdB; lactoyl-CoA dehydratase subunit beta [EC:4.2.1.54]
    4.2.1.55 3-hydroxybutyryl-CoA dehydratase
      K17865 croR; 3-hydroxybutyryl-CoA dehydratase [EC:4.2.1.55]
    4.2.1.56 itaconyl-CoA hydratase
      K18290 ich-Y; itaconyl-CoA hydratase [EC:4.2.1.56]
      K18291 ich-P; itaconyl-CoA hydratase / mesaconyl-C4 CoA hydratase [EC:4.2.1.56 4.2.1.-]
    4.2.1.57 isohexenylglutaconyl-CoA hydratase
      K13779 atuE; isohexenylglutaconyl-CoA hydratase [EC:4.2.1.57]
    4.2.1.59 3-hydroxyacyl-[acyl-carrier-protein] dehydratase
      K01716 fabA; 3-hydroxyacyl-[acyl-carrier protein] dehydratase / trans-2-decenoyl-[acyl-carrier protein] isomerase [EC:4.2.1.59 5.3.3.14]
      K02372 fabZ; 3-hydroxyacyl-[acyl-carrier-protein] dehydratase [EC:4.2.1.59]
      K16363 lpxC-fabZ; UDP-3-O-[3-hydroxymyristoyl] N-acetylglucosamine deacetylase / 3-hydroxyacyl-[acyl-carrier-protein] dehydratase [EC:3.5.1.108 4.2.1.59]
    4.2.1.62 5alpha-hydroxysteroid dehydratase
    4.2.1.65 3-cyanoalanine hydratase
      K13035 NIT4; beta-cyano-L-alanine hydratase/nitrilase [EC:3.5.5.4 4.2.1.65]
    4.2.1.66 cyanide hydratase
      K10675 E4.2.1.66; cyanide hydratase [EC:4.2.1.66]
    4.2.1.67 D-fuconate dehydratase
    4.2.1.68 L-fuconate dehydratase
      K18334 fucD; L-fuconate dehydratase [EC:4.2.1.68]
    4.2.1.69 cyanamide hydratase
      K06035 DDI2_3; cyanamide hydratase [EC:4.2.1.69]
    4.2.1.70 pseudouridylate synthase
      K16329 psuG; pseudouridylate synthase [EC:4.2.1.70]
      K16330 K16330; pseudouridylate synthase / pseudouridine kinase [EC:4.2.1.70 2.7.1.83]
    4.2.1.73 protoaphin-aglucone dehydratase (cyclizing)
    4.2.1.74 medium-chain-enoyl-CoA hydratase
    4.2.1.75 uroporphyrinogen-III synthase
      K01719 hemD, UROS; uroporphyrinogen-III synthase [EC:4.2.1.75]
      K13542 cobA-hemD; uroporphyrinogen III methyltransferase / synthase [EC:2.1.1.107 4.2.1.75]
      K13543 hemDX; uroporphyrinogen III methyltransferase / synthase [EC:2.1.1.107 4.2.1.75]
    4.2.1.76 UDP-glucose 4,6-dehydratase
      K12450 RHM; UDP-glucose 4,6-dehydratase [EC:4.2.1.76]
    4.2.1.77 trans-L-3-hydroxyproline dehydratase
      K18384 L3HYPDH; trans-L-3-hydroxyproline dehydratase [EC:4.2.1.77]
      K22548 lhpL; trans-L-3-hydroxyproline dehydratase [EC:4.2.1.77]
    4.2.1.79 2-methylcitrate dehydratase
      K01720 prpD; 2-methylcitrate dehydratase [EC:4.2.1.79]
    4.2.1.80 2-oxopent-4-enoate hydratase
      K02554 mhpD; 2-keto-4-pentenoate hydratase [EC:4.2.1.80]
      K18364 bphH, xylJ, tesE; 2-oxopent-4-enoate/cis-2-oxohex-4-enoate hydratase [EC:4.2.1.80 4.2.1.132]
    4.2.1.81 D(-)-tartrate dehydratase
      K22209 tarD; D(-)-tartrate dehydratase [EC:4.2.1.81]
    4.2.1.82 xylonate dehydratase
      K14275 xad; D-xylonate dehydratase [EC:4.2.1.82]
      K22186 xylD; xylonate dehydratase [EC:4.2.1.82]
      K22396 yjhG, yagF; xylonate dehydratase [EC:4.2.1.82]
    4.2.1.83 4-oxalomesaconate hydratase
      K10220 ligJ; 4-oxalmesaconate hydratase [EC:4.2.1.83]
      K16515 galB; 4-oxalomesaconate hydratase [EC:4.2.1.83]
    4.2.1.84 nitrile hydratase
      K01721 nthA; nitrile hydratase subunit alpha [EC:4.2.1.84]
      K20807 nthB; nitrile hydratase subunit beta [EC:4.2.1.84]
    4.2.1.85 dimethylmaleate hydratase
      K20452 dmdA; dimethylmaleate hydratase large subunit [EC:4.2.1.85]
      K20453 dmdB; dimethylmaleate hydratase small subunit [EC:4.2.1.85]
    4.2.1.87 octopamine dehydratase
    4.2.1.88 synephrine dehydratase
    4.2.1.90 L-rhamnonate dehydratase
      K12661 LRA3, rhmD; L-rhamnonate dehydratase [EC:4.2.1.90]
    4.2.1.91 arogenate dehydratase
      K01713 pheC; cyclohexadienyl dehydratase [EC:4.2.1.51 4.2.1.91]
      K05359 ADT, PDT; arogenate/prephenate dehydratase [EC:4.2.1.91 4.2.1.51]
    4.2.1.92 hydroperoxide dehydratase
      K01723 AOS, CYP74A; hydroperoxide dehydratase [EC:4.2.1.92]
    4.2.1.93 ATP-dependent NAD(P)H-hydrate dehydratase
      K17757 CARKD; ATP-dependent NAD(P)H-hydrate dehydratase [EC:4.2.1.93]
    4.2.1.94 scytalone dehydratase
      K17740 SCD1; scytalone dehydratase [EC:4.2.1.94]
    4.2.1.95 kievitone hydratase
      K20613 KHS; kievitone hydratase [EC:4.2.1.95]
    4.2.1.96 4a-hydroxytetrahydrobiopterin dehydratase
      K01724 PCBD, phhB; 4a-hydroxytetrahydrobiopterin dehydratase [EC:4.2.1.96]
    4.2.1.97 phaseollidin hydratase
    4.2.1.98 16alpha-hydroxyprogesterone dehydratase
    4.2.1.99 2-methylisocitrate dehydratase
      K01682 acnB; aconitate hydratase 2 / 2-methylisocitrate dehydratase [EC:4.2.1.3 4.2.1.99]
      K27802 acnA; aconitate hydratase A / 2-methylisocitrate dehydratase [EC:4.2.1.3 4.2.1.99]
    4.2.1.100 cyclohexa-1,5-dienecarbonyl-CoA hydratase
      K07537 dch; cyclohexa-1,5-dienecarbonyl-CoA hydratase [EC:4.2.1.100]
    4.2.1.103 cyclohexyl-isocyanide hydratase
      K18199 inhA; cyclohexyl-isocyanide hydratase [EC:4.2.1.103]
    4.2.1.104 cyanase
      K01725 cynS; cyanate lyase [EC:4.2.1.104]
    4.2.1.105 2-hydroxyisoflavanone dehydratase
      K13258 HIDH; 2-hydroxyisoflavanone dehydratase [EC:4.2.1.105]
    4.2.1.106 bile-acid 7alpha-dehydratase
      K15872 baiE; bile-acid 7alpha-dehydratase [EC:4.2.1.106]
    4.2.1.107 3alpha,7alpha,12alpha-trihydroxy-5beta-cholest-24-enoyl-CoA hydratase
      K12405 HSD17B4; (3R)-3-hydroxyacyl-CoA dehydrogenase / 3a,7a,12a-trihydroxy-5b-cholest-24-enoyl-CoA hydratase / enoyl-CoA hydratase 2 [EC:1.1.1.- 4.2.1.107 4.2.1.119]
    4.2.1.108 ectoine synthase
      K06720 ectC; L-ectoine synthase [EC:4.2.1.108]
    4.2.1.109 methylthioribulose 1-phosphate dehydratase
      K08964 mtnB; methylthioribulose-1-phosphate dehydratase [EC:4.2.1.109]
      K16054 DEP1; methylthioribulose 1-phosphate dehydratase / enolase-phosphatase E1 [EC:4.2.1.109 3.1.3.77]
    4.2.1.110 aldos-2-ulose dehydratase
      K21899 AUDH; aldos-2-ulose dehydratase [EC:4.2.1.110]
    4.2.1.111 1,5-anhydro-D-fructose dehydratase
    4.2.1.112 acetylene hydratase
      K20625 ahy; acetylene hydratase [EC:4.2.1.112]
    4.2.1.113 o-succinylbenzoate synthase
      K02549 menC; o-succinylbenzoate synthase [EC:4.2.1.113]
      K14759 PHYLLO; isochorismate synthase / 2-succinyl-5-enolpyruvyl-6-hydroxy-3-cyclohexene-1-carboxylate synthase / 2-succinyl-6-hydroxy-2,4-cyclohexadiene-1-carboxylate synthase / o-succinylbenzoate synthase [EC:5.4.4.2 2.2.1.9 4.2.99.20 4.2.1.113]
    4.2.1.114 methanogen homoaconitase
      K16792 aksD; methanogen homoaconitase large subunit [EC:4.2.1.114]
      K16793 aksE; methanogen homoaconitase small subunit [EC:4.2.1.114]
    4.2.1.115 UDP-N-acetylglucosamine 4,6-dehydratase (configuration-inverting)
      K15894 pseB, fnlA, wbjB; UDP-N-acetylglucosamine 4,6-dehydratase [EC:4.2.1.115]
      K24336 elg1, pglF, lea1; UDP-N-acetylglucosamine 4,6-dehydratase [EC:4.2.1.115 4.2.1.135]
    4.2.1.116 3-hydroxypropionyl-CoA dehydratase
      K14469 K14469; acrylyl-CoA reductase (NADPH) / 3-hydroxypropionyl-CoA dehydratase / 3-hydroxypropionyl-CoA synthetase [EC:1.3.1.84 4.2.1.116 6.2.1.36]
      K15019 K15019; 3-hydroxypropionyl-coenzyme A dehydratase [EC:4.2.1.116]
    4.2.1.117 2-methylcitrate dehydratase (2-methyl-trans-aconitate-forming)
      K20455 acnD; 2-methylcitrate dehydratase (2-methyl-trans-aconitate forming) [EC:4.2.1.117]
    4.2.1.118 3-dehydroshikimate dehydratase
      K09483 quiC; 3-dehydroshikimate dehydratase [EC:4.2.1.118]
      K15652 asbF; 3-dehydroshikimate dehydratase [EC:4.2.1.118]
      K26400 quiC1, QA-4; 3-dehydroshikimate dehydratase [EC:4.2.1.118]
    4.2.1.119 enoyl-CoA hydratase 2
      K12405 HSD17B4; (3R)-3-hydroxyacyl-CoA dehydrogenase / 3a,7a,12a-trihydroxy-5b-cholest-24-enoyl-CoA hydratase / enoyl-CoA hydratase 2 [EC:1.1.1.- 4.2.1.107 4.2.1.119]
      K19658 ECH2; peroxisomal enoyl-CoA hydratase 2 [EC:4.2.1.119]
      K19659 phaJ; enoyl-CoA hydratase [EC:4.2.1.119]
    4.2.1.120 4-hydroxybutanoyl-CoA dehydratase
      K14534 abfD; 4-hydroxybutyryl-CoA dehydratase / vinylacetyl-CoA-Delta-isomerase [EC:4.2.1.120 5.3.3.3]
    4.2.1.121 colneleate synthase
      K17874 CYP74D, DES; 9-divinyl ether synthase [EC:4.2.1.121]
    4.2.1.122 tryptophan synthase (indole-salvaging)
    4.2.1.123 tetrahymanol synthase
      K26054 THC1; tetrahymanol synthase [EC:4.2.1.123]
    4.2.1.124 arabidiol synthase
      K15823 PEN1; arabidiol synthase [EC:4.2.1.124]
    4.2.1.125 dammarenediol II synthase
      K15817 DDS; dammarenediol II synthase [EC:4.2.1.125]
    4.2.1.126 N-acetylmuramic acid 6-phosphate etherase
      K07106 murQ; N-acetylmuramic acid 6-phosphate etherase [EC:4.2.1.126]
    4.2.1.127 linalool dehydratase
      K20614 ldi; linalool dehydratase / geraniol isomerase [EC:4.2.1.127 5.4.4.4]
    4.2.1.128 lupan-3beta,20-diol synthase
      K15816 LUP1; lupeol synthase 1 [EC:4.2.1.128 5.4.99.41]
    4.2.1.129 squalene---hopanol cyclase
      K06045 shc; squalene-hopene/tetraprenyl-beta-curcumene cyclase [EC:5.4.99.17 4.2.1.129]
    4.2.1.130 D-lactate dehydratase
      K05523 hchA; D-lactate dehydratase / protein deglycase [EC:4.2.1.130 3.5.1.124]
      K18881 DJ1D; D-lactate dehydratase [EC:4.2.1.130]
      K22211 GLX3, HSP31; D-lactate dehydratase [EC:4.2.1.130]
    4.2.1.131 carotenoid 1,2-hydratase
      K09844 crtC; carotenoid 1,2-hydratase [EC:4.2.1.131]
    4.2.1.132 2-hydroxyhexa-2,4-dienoate hydratase
      K18364 bphH, xylJ, tesE; 2-oxopent-4-enoate/cis-2-oxohex-4-enoate hydratase [EC:4.2.1.80 4.2.1.132]
    4.2.1.133 copal-8-ol diphosphate hydratase
      K20516 CLS; copal-8-ol diphosphate hydratase [EC:4.2.1.133]
      K20518 CAS; copal-8-ol diphosphate hydratase / cis-abienol synthase [EC:4.2.1.133 4.2.3.140]
    4.2.1.134 very-long-chain (3R)-3-hydroxyacyl-CoA dehydratase
      K10703 HACD, PHS1, PAS2; very-long-chain (3R)-3-hydroxyacyl-CoA dehydratase [EC:4.2.1.134]
    4.2.1.135 UDP-N-acetylglucosamine 4,6-dehydratase (configuration-retaining)
      K15912 pglF; UDP-N-acetylglucosamine 4,6-dehydratase [EC:4.2.1.135]
      K24300 wbpM, wbgZ, aatA; UDP-N-acetylglucosamine 4,6-dehydratase [EC:4.2.1.135]
      K24336 elg1, pglF, lea1; UDP-N-acetylglucosamine 4,6-dehydratase [EC:4.2.1.115 4.2.1.135]
      K28372 pdeG; UDP-N-acetylglucosamine 4,6-dehydratase [EC:4.2.1.135]
    4.2.1.136 ADP-dependent NAD(P)H-hydrate dehydratase
      K17758 nnrD; ADP-dependent NAD(P)H-hydrate dehydratase [EC:4.2.1.136]
      K23997 nnr; ADP-dependent NAD(P)H-hydrate dehydratase / NAD(P)H-hydrate epimerase [EC:4.2.1.136 5.1.99.6]
    4.2.1.137 sporulenol synthase
      K18115 sqhC; sporulenol synthase [EC:4.2.1.137]
    4.2.1.138 (+)-caryolan-1-ol synthase
      K18111 gcoA; (+)-beta-caryophyllene/(+)-caryolan-1-ol synthase [EC:4.2.3.89 4.2.1.138]
    4.2.1.139 pterocarpan synthase
      K25075 PTS; pterocarpan synthase [EC:4.2.1.139]
    4.2.1.140 gluconate/galactonate dehydratase
      K05308 gnaD; gluconate/galactonate dehydratase [EC:4.2.1.140]
    4.2.1.141 2-dehydro-3-deoxy-D-arabinonate dehydratase
      K14259 kdaD, xacE, kdxD; 2-dehydro-3-deoxy-D-arabinonate dehydratase [EC:4.2.1.141]
    4.2.1.142 5'-oxoaverantin cyclase
      K17646 VBS; 5'-oxoaverantin cyclase / versicolorin B synthase [EC:4.2.1.142 4.2.1.143]
    4.2.1.143 versicolorin B synthase
      K17646 VBS; 5'-oxoaverantin cyclase / versicolorin B synthase [EC:4.2.1.142 4.2.1.143]
    4.2.1.144 3-amino-5-hydroxybenzoate synthase
      K16016 rifK, asm24, asm43; 3-amino-5-hydroxybenzoate synthase [EC:4.2.1.144 2.6.1.-]
    4.2.1.145 capreomycidine synthase
      K20615 vioD; capreomycidine synthase [EC:4.2.1.145]
    4.2.1.146 L-galactonate dehydratase
      K18102 GAAB, LGD1; L-galactonate dehydratase [EC:4.2.1.146]
    4.2.1.147 5,6,7,8-tetrahydromethanopterin hydro-lyase
      K10713 fae; 5,6,7,8-tetrahydromethanopterin hydro-lyase [EC:4.2.1.147]
      K13812 fae-hps; bifunctional enzyme Fae/Hps [EC:4.2.1.147 4.1.2.43]
    4.2.1.148 2-methylfumaryl-CoA hydratase
      K14449 mch, mcd; 2-methylfumaryl-CoA hydratase [EC:4.2.1.148]
    4.2.1.149 crotonobetainyl-CoA hydratase
      K08299 caiD; crotonobetainyl-CoA hydratase [EC:4.2.1.149]
    4.2.1.150 short-chain-enoyl-CoA hydratase
      K01715 crt; short-chain-enoyl-CoA hydratase [EC:4.2.1.150]
    4.2.1.151 chorismate dehydratase
      K11782 mqnA; chorismate dehydratase [EC:4.2.1.151]
    4.2.1.152 hydroperoxy icosatetraenoate dehydratase
      K18684 ALOXE3; hydroperoxy icosatetraenoate dehydratase/isomerase [EC:4.2.1.152 5.4.4.7]
    4.2.1.153 3-methylfumaryl-CoA hydratase
      K09709 meh; 3-methylfumaryl-CoA hydratase [EC:4.2.1.153]
    4.2.1.154 tetracenomycin F2 cyclase
      K15968 tcmI; tetracenomycin F2 cyclase [EC:4.2.1.154]
    4.2.1.155 (methylthio)acryloyl-CoA hydratase
      K20036 dmdD; (methylthio)acryloyl-CoA hydratase [EC:4.2.1.155]
    4.2.1.156 L-talarate dehydratase
      K20023 talrD-galrD; L-talarate/galactarate dehydratase [EC:4.2.1.156 4.2.1.42]
    4.2.1.157 (R)-2-hydroxyisocaproyl-CoA dehydratase
      K20025 hadB; (R)-2-hydroxyisocaproyl-CoA dehydratase alpha subunit [EC:4.2.1.157]
      K20026 hadC; (R)-2-hydroxyisocaproyl-CoA dehydratase beta subunit [EC:4.2.1.157]
    4.2.1.158 galactarate dehydratase (D-threo-forming)
      K20022 galrD-II; galactarate dehydratase (D-threo-forming) [EC:4.2.1.158]
    4.2.1.159 dTDP-4-dehydro-6-deoxy-alpha-D-glucopyranose 2,3-dehydratase
      K16435 evaA, eryBVI, tylCVI, tylX3, staJ; dTDP-4-dehydro-6-deoxy-alpha-D-glucopyranose 2,3-dehydratase [EC:4.2.1.159]
    4.2.1.160 2,5-diamino-6-(5-phospho-D-ribosylamino)pyrimidin-4(3H)-one isomerase/dehydratase
      K22100 trpF; 2,5-diamino-6-(5-phospho-D-ribosylamino)pyrimidin-4(3H)-one isomerase/dehydratase [EC:4.2.1.160]
    4.2.1.161 bisanhydrobacterioruberin hydratase
      K08977 cruF; bisanhydrobacterioruberin hydratase [EC:4.2.1.161]
    4.2.1.162 6-deoxy-6-sulfo-D-gluconate dehydratase
      K28633 E4.2.1.162; 6-deoxy-6-sulfo-D-gluconate dehydratase [EC:4.2.1.162]
    4.2.1.163 2-oxo-hept-4-ene-1,7-dioate hydratase
    4.2.1.164 dTDP-4-dehydro-2,6-dideoxy-D-glucose 3-dehydratase
      K13328 spnQ; dTDP-4-dehydro-2,6-dideoxy-D-glucose 3-dehydratase [EC:4.2.1.164]
    4.2.1.165 chlorophyllide a 31-hydratase
      K11336 bchF; 3-vinyl bacteriochlorophyllide hydratase [EC:4.2.1.165]
    4.2.1.166 phosphinomethylmalate isomerase
      K20930 pmi; phosphinomethylmalate isomerase [EC:4.2.1.166]
    4.2.1.167 (R)-2-hydroxyglutaryl-CoA dehydratase
      K20903 hgdA; (R)-2-hydroxyglutaryl-CoA dehydratase subunit alpha [EC:4.2.1.167]
      K20904 hgdB; (R)-2-hydroxyglutaryl-CoA dehydratase subunit beta [EC:4.2.1.167]
    4.2.1.168 GDP-4-dehydro-6-deoxy-alpha-D-mannose 3-dehydratase
      K21131 colD; GDP-4-dehydro-6-deoxy-alpha-D-mannose 3-dehydratase [EC:4.2.1.168]
    4.2.1.169 3-vinyl bacteriochlorophyllide d 31-hydratase
      K13603 bchV; 3-vinyl bacteriochlorophyllide hydratase [EC:4.2.1.169]
    4.2.1.170 2-(omega-methylthio)alkylmalate dehydratase
      K21359 MAM-IS, IPMI2; 3-isopropylmalate/methylthioalkylmalate dehydratase small subunit [EC:4.2.1.33 4.2.1.170]
    4.2.1.171 cis-L-3-hydroxyproline dehydratase
      K09123 lhpI; cis-L-3-hydroxyproline dehydratase [EC:4.2.1.171]
      K21624 c3lhypd; cis-L-3-hydroxyproline dehydratase [EC:4.2.1.171]
    4.2.1.172 trans-4-hydroxy-L-proline dehydratase
      K23121 pflD; trans-4-hydroxy-L-proline dehydratase [EC:4.2.1.172]
    4.2.1.173 ent-8alpha-hydroxylabd-13-en-15-yl diphosphate synthase
      K22946 CPS4; ent-8alpha-hydroxylabd-13-en-15-yl diphosphate synthase [EC:4.2.1.173]
    4.2.1.174 peregrinol diphosphate synthase
      K23042 CPS1; peregrinol diphosphate synthase [EC:4.2.1.174]
    4.2.1.175 (R)-3-(aryl)lactoyl-CoA dehydratase
      K23110 fldB; (R)-3-(aryl)lactoyl-CoA dehydratase alpha subunit [EC:4.2.1.175]
      K23111 fldC; (R)-3-(aryl)lactoyl-CoA dehydratase beta subunit [EC:4.2.1.175]
    4.2.1.176 L-lyxonate dehydratase
      K25260 lxyD; L-lyxonate dehydratase [EC:4.2.1.176]
    4.2.1.177 (2S)-3-sulfopropanediol dehydratase
      K25255 hpfG; (2S)-3-sulfopropanediol dehydratase [EC:4.2.1.177]
    4.2.1.178 difructose-dianhydride-III synthase
      K25596 E4.2.1.178; difructose-dianhydride-III synthase [EC:4.2.1.178]
    4.2.1.179 difructose-anhydride-I synthase
    4.2.1.180 (E)-benzylidenesuccinyl-CoA hydratase
      K07546 bbsH; (E)-benzylidenesuccinyl-CoA hydratase [EC:4.2.1.180]
    4.2.1.181 3-carboxymethyl-3-hydroxy-acyl-[acp] dehydratase
      K15312 pksH, curE, aprF, corF; 3-carboxymethyl-3-hydroxy-acyl-[acp] dehydratase [EC:4.2.1.181]
    4.2.1.182 phosphomevalonate dehydratase
      K09128 acnX2; phosphomecalonate degydratase small subunit [EC:4.2.1.182]
      K25517 acnX1; phosphomecalonate degydratase large subunit [EC:4.2.1.182]
    4.2.1.183 etheroleic acid synthase
      K27599 DES; etheroleic acid synthase [EC:4.2.1.183]
      K27600 CYP74M3; etheroleic acid synthase [EC:4.2.1.183]
    4.2.1.184 (3S)-3-hydroxy-D-aspartate dehydratase
      K28180 bhcB; (3S)-3-hydroxy-D-aspartate dehydratase [EC:4.2.1.184]
    4.2.1.185 6-deoxy-6-sulfo-D-galactonate dehydratase
      K28732 sfcF; 6-deoxy-6-sulfo-D-galactonate dehydratase [EC:4.2.1.185]
    4.2.1.186 3-cyano-L-homoalanine synthase
      K28717 nitB, artA; 3-cyano-L-homoalanine synthase [EC:4.2.1.186]
  4.2.2 Acting on polysaccharides
    4.2.2.1 hyaluronate lyase
      K01727 hysA, hylA, hylB; hyaluronate lyase [EC:4.2.2.1]
    4.2.2.2 pectate lyase
      K01728 pel; pectate lyase [EC:4.2.2.2]
      K19551 pelC; pectate lyase C [EC:4.2.2.2 4.2.2.10]
      K22539 PLY; pectate lyase [EC:4.2.2.2]
    4.2.2.3 mannuronate-specific alginate lyase
      K01729 algL; poly(beta-D-mannuronate) lyase [EC:4.2.2.3]
    4.2.2.5 chondroitin AC lyase
      K19049 cslA; chondroitin AC lyase [EC:4.2.2.5]
    4.2.2.6 oligogalacturonide lyase
      K01730 ogl; oligogalacturonide lyase [EC:4.2.2.6]
    4.2.2.7 heparin lyase
      K19050 hepA; heparin lyase [EC:4.2.2.7]
      K19051 hepB; heparin/heparan-sulfate lyase [EC:4.2.2.7 4.2.2.8]
    4.2.2.8 heparin-sulfate lyase
      K19051 hepB; heparin/heparan-sulfate lyase [EC:4.2.2.7 4.2.2.8]
      K19052 hepC; heparan-sulfate lyase [EC:4.2.2.8]
    4.2.2.9 pectate disaccharide-lyase
      K01731 pelW; pectate disaccharide-lyase [EC:4.2.2.9]
      K22994 pelX; pectate disaccharide-lyase [EC:4.2.2.9]
    4.2.2.10 pectin lyase
      K01732 E4.2.2.10; pectin lyase [EC:4.2.2.10]
      K19551 pelC; pectate lyase C [EC:4.2.2.2 4.2.2.10]
    4.2.2.11 guluronate-specific alginate lyase
    4.2.2.12 xanthan lyase
      K28960 xly; xanthan lyase [EC:4.2.2.12]
    4.2.2.13 exo-(1->4)-alpha-D-glucan lyase
    4.2.2.14 glucuronan lyase
    4.2.2.15 anhydrosialidase
    4.2.2.16 levan fructotransferase (DFA-IV-forming)
    4.2.2.17 inulin fructotransferase (DFA-I-forming)
      K10677 E4.2.2.17; inulin fructotransferase (DFA-I-forming) [EC:4.2.2.17]
    4.2.2.18 inulin fructotransferase (DFA-III-forming)
    4.2.2.19 chondroitin B lyase
      K19053 cslB; chondroitin B lyase [EC:4.2.2.19]
    4.2.2.20 chondroitin-sulfate-ABC endolyase
      K08961 K08961; chondroitin-sulfate-ABC endolyase/exolyase [EC:4.2.2.20 4.2.2.21]
    4.2.2.21 chondroitin-sulfate-ABC exolyase
      K08961 K08961; chondroitin-sulfate-ABC endolyase/exolyase [EC:4.2.2.20 4.2.2.21]
    4.2.2.22 pectate trisaccharide-lyase
    4.2.2.23 rhamnogalacturonan endolyase
      K18195 RGL4, rhiE; rhamnogalacturonan endolyase [EC:4.2.2.23]
      K18197 yesW; rhamnogalacturonan endolyase [EC:4.2.2.23]
    4.2.2.24 rhamnogalacturonan exolyase
      K18198 yesX; rhamnogalacturonan exolyase [EC:4.2.2.24]
    4.2.2.25 gellan lyase
      K20610 E4.2.2.25; gellan lyase [EC:4.2.2.25]
    4.2.2.26 oligo-alginate lyase
      K20525 alg17C; oligo-alginate lyase [EC:4.2.2.26]
